A human gene variant entry

## Variations
mutations; OmimVar: 191135

## Networks
Regulation of kinetochore-microtubule interactions (nt06515)

## Diseases
Complex cortical dysplasia with other brain malformations (H01881)

This variant is TUBG1 mutation.
KEGG variant 7283v1, Homo sapiens
Type: Loss of function
Gene: TUBG1  tubulin gamma-1 chain

## References
Poirier K et al. Mutations in TUBG1, DYNC1H1, KIF5C and KIF2A cause malformations of cortical development and microcephaly. Nat Genet 45:639-47 (2013) doi:10.1038/ng.2613
